eya2 (ZFIN:ZDB-GENE-040912-24)
Organism: Danio rerio
Type: Gene Ontology causal activity model

Annotated activities:
- eya2 acts causally upstream of or within inner ear development [PMID 25568117]